Cholesterol biosynthetic pathway—schematic representation of the main 27-carbon sterol intermediates derived from 30-carbon lanosterol
Lathosterolosis, a Novel Multiple-Malformation/Mental Retardation Syndrome Due to Deficiency of 3β-Hydroxysteroid-Δ5-Desaturase. Nicola Brunetti-Pierri, et al. Am J Hum Genet. 2002 Oct;71(4):952-958. PMC378549, Figure  1

Cholesterol biosynthetic pathway—schematic representation of the main 27-carbon sterol intermediates derived from 30-carbon lanosterol. Enzymatic defects associated with the distal Kandutsch-Russell pathway have already been described in human and mouse. Desaturation of the C5 bond may occur at two different steps in the pathway: 7-dehydrocholesterol is generated from the action of C5 sterol desaturase on lathosterol (cholest-7-en-3β-ol); this enzyme also acts on zymostenol (cholest-8[9]-en-3β-ol), generating 8-dehydrocholesterol. The enzymatic steps shown are as follows: (1) 3β-hydroxysteroid-Δ7-reductase (7-dehydrocholesterol reductase; E.C. 1.3.1.21), defective in SLO syndrome; (2) 3β-hydroxysteroid-Δ8,Δ7-isomerase (zymostenol isomerase; E.C. 5.3.3.5) defective in CDPX2 and tattered mouse; (3) C3 sterol dehydrogenase (NSDHL) defective in bare patches mouse and CHILD syndrome; and (4) SC5D.

Automatic matches of the figure's words to Homo sapiens gene names (unchecked): LYST
